mithramycin SK (cpd24324) in ModelSEED biochemistry

formula C51H74O23, charge 0, mass 1054.0; SMILES CO[C@@H]([C@@H]1Cc2cc3cc(O[C@H]4C[C@@H](O[C@H]5C[C@@H](O)[C@H](O)[C@@H](C)O5)[C@H](O)[C@@H](C)O4)c(C)c(O)c3c(O)c2C(=O)[C@H]1O[C@H]1C[C@@H](O[C@H]2C[C@@H](O[C@H]3C[C@](C)(O)[C@H](O)[C@@H](C)O3)[C@@H](O)[C@@H](C)O2)[C@H](O)[C@@H](C)O1)[C@@H](O)C(C)=O; InChIKey QASFUGDQTBFZKK-OXVVKBLASA-N

MetaCyc CPD-14369

Formed in:
- H2O [inside] + ATP [inside] + mithramycin SK [inside] => ADP [inside] + Phosphate [inside] + H+ [inside] + mithramycin SK [outside] (rxn18847, EC 3.6.3.44)